Protoporphyrin-IX biosynthesis in Caulobacter sp. (strain K31)

Class: Porphyrin-containing compound metabolism

Sub-pathway: coproporphyrinogen-III from 5-aminolevulinate
Step 2 of 4: Porphobilinogen deaminase, gene hemC (Caul_0118), UniProt B0T287, EC 2.5.1.61
  4 porphobilinogen + H2O = hydroxymethylbilane + 4 NH4(+) [RHEA:13185]
  Cofactors: dipyrromethane
  Evidence for the pathway: by sequence model

Sub-pathway: protoporphyrinogen-IX from coproporphyrinogen-III (O2 route)
Step 1 of 1: Oxygen-dependent coproporphyrinogen-III oxidase, gene hemF (Caul_0699), UniProt B0T8D1, EC 1.3.3.3
  coproporphyrinogen III + O2 + 2 H(+) = protoporphyrinogen IX + 2 CO2 + 2 H2O [RHEA:18257]
  Cofactors: a divalent metal cation
  Location: Cytoplasm
  Evidence for the pathway: by sequence model
